# hofQ

Organism: Escherichia coli K-12 MG1655
Source: RegulonDB 14.5
Location: 3519465-3520703, reverse strand
Promoter sequences: the transcription start is the capital letter

Genes in order:
1. hofQ (b3391): DNA utilization protein HofQ

Transcription units:
- hofQ; activated by FimR2. Weak evidence.
